Transcription factor: NCOR1 (nuclear receptor corepressor 1)
Species: Homo sapiens
Database: CollecTRI
Content: signed transcription factor to target gene interactions collected from curated and text-mined resources

Activated targets (1):
- AR (androgen receptor): ExTRI, TRRUST; PMID 16373395, 21720703

Repressed targets (15):
- ESR1 (estrogen receptor 1): ExTRI, TRRUST; PMID 20101232, 22622808, 9702189
- FOLR1 (folate receptor alpha): GEREDB; PMID 17599049
- TNFSF11 (TNF superfamily member 11): ExTRI, GEREDB; PMID 17891780
- CGA (glycoprotein hormones, alpha polypeptide): ExTRI, NTNU curated; PMID 19196836
- NR3C1 (nuclear receptor subfamily 3 group C member 1): ExTRI, NTNU curated; PMID 23428870
- G0S2 (G0/G1 switch 2): TRRUST; PMID 23098689
- SREBF1 (sterol regulatory element binding transcription factor 1): ExTRI, IntAct, NTNU curated; PMID 20339114, 26120082
- IL2 (interleukin 2): ExTRI, GEREDB; PMID 17559812
- CPT1A (carnitine palmitoyltransferase 1A): GOA; PMID 19955185
- HES1 (hes family bHLH transcription factor 1): ExTRI, GEREDB; PMID 11884528
- SNAI2 (snail family transcriptional repressor 2): ExTRI, NTNU curated, SIGNOR, TRRUST; PMID 18588516, 20101232
- PPARG (peroxisome proliferator activated receptor gamma): SIGNOR, TRRUST; PMID 20462215, 22395773
- PDK4 (pyruvate dehydrogenase kinase 4): GOA; PMID 19955185
- PTGS2 (prostaglandin-endoperoxide synthase 2): ExTRI, NTNU curated; PMID 17440114
- IGFBP3 (insulin like growth factor binding protein 3): TRRUST; PMID 23098689

Targets with no sign in the literature, counted as activated by default (74):
- CRTC1 (CREB regulated transcription coactivator 1): ExTRI; PMID 21179166
- CXCL10 (C-X-C motif chemokine ligand 10): ExTRI; PMID 22675025
- CYP26A1 (cytochrome P450 family 26 subfamily A member 1): ExTRI; PMID 12719467
- NCOA3 (nuclear receptor coactivator 3): ExTRI; PMID 12089344
- KDR (kinase insert domain receptor): ExTRI; PMID 18006642
- CYP3A4 (cytochrome P450 family 3 subfamily A member 4): ExTRI; PMID 12072427, 19934400
- CYP19A1 (cytochrome P450 family 19 subfamily A member 1): ExTRI; PMID 23846226
- DACH1 (dachshund family transcription factor 1): ExTRI; PMID 17182846, 19351840
- MRPS18B (mitochondrial ribosomal protein S18B): IntAct; PMID 24315104
- RARB (retinoic acid receptor beta): ExTRI; PMID 12392082
- WARS2 (tryptophanyl tRNA synthetase 2, mitochondrial): IntAct; PMID 24315104
- SIAH2 (siah E3 ubiquitin protein ligase 2): ExTRI; PMID 16141343
- IGF1 (insulin like growth factor 1): TRRUST; PMID 18193094
- NCOR2 (nuclear receptor corepressor 2): ExTRI; PMID 16373395
- MYBL2 (MYB proto-oncogene like 2): ExTRI; PMID 11997503
- PROS1 (protein S): ExTRI; PMID 20200160
- BMAL1 (basic helix-loop-helix ARNT like 1): ExTRI; PMID 15761026
- TBL1X (transducin beta like 1 X-linked): ExTRI; PMID 15601853
- NOS2 (nitric oxide synthase 2): ExTRI; PMID 18041089
- SAP30 (Sin3A associated protein 30): ExTRI; PMID 9702189
- MBD3 (methyl-CpG binding domain protein 3): ExTRI; PMID 23658227
- PPP1R3A (protein phosphatase 1 regulatory subunit 3A): ExTRI; PMID 24260304
- MMP2 (matrix metallopeptidase 2): ExTRI; PMID 17079677
- ALG3 (ALG3 alpha-1,3- mannosyltransferase): ExTRI; PMID 16712523
- UIMC1 (ubiquitin interaction motif containing 1): ExTRI; PMID 12080054
- MYOD1 (myogenic differentiation 1): ExTRI; PMID 10406466
- HBG1 (hemoglobin subunit gamma 1): ExTRI; PMID 16849648
- SIRT1 (sirtuin 1): ExTRI; PMID 18829436
- DEPP1 (DEPP autophagy regulator 1): ExTRI; PMID 21179166
- NCOR1 (nuclear receptor corepressor 1): ExTRI; PMID 12089344, 12730327, 8816459, 9702189
- PFKFB1 (6-phosphofructo-2-kinase/fructose-2,6-biphosphatase 1): IntAct; PMID 26120082
- CREBBP (CREB binding lysine acetyltransferase): ExTRI; PMID 10612426, 12392082, 17400812, 20462215
- TRH (thyrotropin releasing hormone): ExTRI; PMID 10537125, 11713232, 9827656
- SERPINF1 (serpin family F member 1): ExTRI; PMID 19608741
- ULK3 (unc-51 like kinase 3): ExTRI; PMID 24335696
- PGR (progesterone receptor): GEREDB; PMID 9544987
- HOXC6 (homeobox C6): ExTRI; PMID 21683083
- ACHE (acetylcholinesterase (Yt blood group)): ExTRI; PMID 9564863
- UGT2B17 (UDP glucuronosyltransferase family 2 member B17): IntAct; PMID 26175416
- RB1 (RB transcriptional corepressor 1): ExTRI; PMID 12466959
- POU1F1 (POU class 1 homeobox 1): ExTRI; PMID 9702189
- TNFRSF13B (TNF receptor superfamily member 13B): ExTRI; PMID 17823926
- MRPL49 (mitochondrial ribosomal protein L49): IntAct; PMID 24315104
- ABCA1 (ATP binding cassette subfamily A member 1): ExTRI; PMID 20339114
- CCND1 (cyclin D1): ExTRI, NTNU curated; PMID 18632669
- UQCRQ (ubiquinol-cytochrome c reductase complex III subunit VII): IntAct; PMID 24315104
- KLK3 (kallikrein related peptidase 3): ExTRI; PMID 20568894
- CRH (corticotropin releasing hormone): ExTRI; PMID 18006628
- KDM4A (lysine demethylase 4A): ExTRI; PMID 16024779
- TSHB (thyroid stimulating hormone subunit beta): ExTRI; PMID 16216492, 24794873
- RELA (RELA proto-oncogene, NF-kB subunit): ExTRI; PMID 11884528
- POU4F2 (POU class 4 homeobox 2): ExTRI; PMID 9702189
- CDKN1A (cyclin dependent kinase inhibitor 1A): ExTRI; PMID 20466759, 20696891, 22253232, 24821727, 24821728
- FLT3 (fms related receptor tyrosine kinase 3): ExTRI; PMID 22514634
- TBL1XR1 (TBL1X/Y related 1): ExTRI; PMID 14980219, 15060155, 15601853, 17620012
- DIO1 (iodothyronine deiodinase 1): ExTRI; PMID 15601853
- COX8A (cytochrome c oxidase subunit 8A): IntAct; PMID 24315104
- BACE1 (beta-secretase 1): ExTRI; PMID 23663737
- HESX1 (HESX homeobox 1): ExTRI; PMID 9702189
- CNOT2 (CCR4-NOT transcription complex subunit 2): ExTRI; PMID 16712523
- NRF1 (nuclear respiratory factor 1): ExTRI; PMID 21233487
- NOTCH1 (notch receptor 1): ExTRI; PMID 18829436
- CD44 (CD44 molecule (IN blood group)): ExTRI; PMID 15701601
- RUNX1T1 (RUNX1 partner transcriptional co-repressor 1): ExTRI; PMID 10688654
- ASCL2 (achaete-scute family bHLH transcription factor 2): ExTRI; PMID 16024779
- NDUFV1 (NADH:ubiquinone oxidoreductase core subunit V1): IntAct; PMID 24315104
- OXNAD1 (oxidoreductase NAD binding domain containing 1): IntAct; PMID 24315104
- CDK9 (cyclin dependent kinase 9): ExTRI; PMID 17452463
- GH1 (growth hormone 1): ExTRI; PMID 11073444
- IL1B (interleukin 1 beta): ExTRI; PMID 19864602
- NRIP1 (nuclear receptor interacting protein 1): ExTRI; PMID 20462215
- TGFBRAP1 (transforming growth factor beta receptor associated protein 1): ExTRI; PMID 20466759
- HK1 (hexokinase 1): IntAct; PMID 26120082
- CCR4 (C-C motif chemokine receptor 4): ExTRI; PMID 16712523
